Pathway: L-methionine biosynthesis via salvage pathway
Organism: Campylobacter jejuni subsp. jejuni serotype O:2 (strain ATCC 700819 / NCTC 11168)

Class: Amino-acid biosynthesis

Sub-pathway: S-methyl-5-thio-alpha-D-ribose 1-phosphate from S-methyl-5'-thioadenosine (hydrolase route)
Step 1 of 2: Aminodeoxyfutalosine nucleosidase, gene pfs (Cj0117), UniProt Q0PC20, EC 3.2.2.30, 3.2.2.9
  6-amino-6-deoxyfutalosine + H2O = dehypoxanthine futalosine + adenine [RHEA:33079] PMID:21489995
  S-adenosyl-L-homocysteine + H2O = S-(5-deoxy-D-ribos-5-yl)-L-homocysteine + adenine [RHEA:17805] PMID:21489995
  S-methyl-5'-thioadenosine + H2O = 5-(methylsulfanyl)-D-ribose + adenine [RHEA:13617] PMID:21489995
  5'-deoxyadenosine + H2O = 5-deoxy-D-ribose + adenine [RHEA:29859] PMID:21489995
  Function: Catalyzes the direct conversion of aminodeoxyfutalosine (AFL) into dehypoxanthine futalosine (DHFL) and adenine via the hydrolysis of the N-glycosidic bond; this reaction seems to represent an essential step in the menaquinone biosynthesis pathway in Campylobacter species. Also catalyzes the hydrolysis of 5'-methylthioadenosine (MTA) to adenine and 5'-methylthioribose. Can also probably use S-adenosylhomocysteine (SAH) as substrate, leading to adenine and S-ribosylhomocysteine. These other activities highlight the tremendous versatility of the enzyme, which also plays key roles in S-adenosylmethionine recycling and in the biosynthesis of the quorum-sensing molecule autoinducer-2. Shows negligible activity with futalosine (FL) as substrate.
